PAX5 (paired box 5)
Homo sapiens, CollecTRI2

Regulator class: DNA-binding transcription factor
Content: signed links from curated resources and from text mining of abstracts (ExTRI2); counts in brackets are statements of an increase or a decrease

Activated targets (81):
- NEDD9 (neural precursor cell expressed, developmentally down-regulated 9): ExTRI2, NTNU Curated (2 up, 0 down); PMID 21552207
- FOXP4 (forkhead box P4): ExTRI2 (2 up, 0 down); PMID 31209207
- EN2 (engrailed homeobox 2): ExTRI2; PMID 8625814
- LAMC1 (laminin subunit gamma 1): ExTRI2; PMID 35022330
- CD79A (CD79a molecule): ExTRI2, TRRUST, GEREDB, DoRothEA_A (27 up, 1 down); PMID 9545244, 19616560, 12406913, 12360049, 14500810, 9442394, 12446773, 15361869 and 15 more
- FHL2 (four and a half LIM domains 2): ExTRI2, TRRUST; PMID 21540083
- CD58 (CD58 molecule): ExTRI2 (4 up, 0 down); PMID 36516256
- MYB (MYB proto-oncogene, transcription factor): ExTRI2; PMID 18708755
- CD72 (CD72 molecule): ExTRI2, Pavlidis2021 (3 up, 0 down); PMID 9794407, 11466365
- GADD45G (growth arrest and DNA damage inducible gamma): ExTRI2 (3 up, 0 down); PMID 26843424
- PRDX6 (peroxiredoxin 6): ExTRI2, GEREDB, Pavlidis2021 (5 up, 0 down); PMID 18172866
- NR1I2 (nuclear receptor subfamily 1 group I member 2): ExTRI2, Pavlidis2021 (3 up, 0 down); PMID 25265064
- TCF3 (transcription factor 3): ExTRI2 (2 up, 0 down); PMID 10524629, 17098231
- MICAL3 (microtubule associated monooxygenase, calponin and LIM domain containing 3): ExTRI2; PMID 25403488
- KRT20 (keratin 20): ExTRI2; PMID 8780159, 18415655
- CD109 (CD109 molecule): ExTRI2; PMID 37661780
- IRF8 (interferon regulatory factor 8): ExTRI2 (2 up, 0 down); PMID 23463102, 18209069
- CD19 (CD19 molecule): ExTRI2, TRRUST, TFactS, NTNU Curated, Pavlidis2021, DoRothEA_A (27 up, 4 down); PMID 15163413, 10666449, 12907641, 20208555, 18617575, 17513763, 1375324, 12360049 and 35 more
- SNHG25 (small nucleolar RNA host gene 25): ExTRI2; PMID 37751586
- FCER2 (Fc epsilon receptor II): ExTRI2, TRRUST, TFactS, Pavlidis2021 (2 up, 0 down); PMID 12731041, 17513763
- PKM (pyruvate kinase M1/2): ExTRI2; PMID 36064939
- UNC5B-AS1 (UNC5B antisense RNA 1): ExTRI2; PMID 32271416
- TIMP1 (TIMP metallopeptidase inhibitor 1): TRRUST; PMID 22105368
- RUNX2 (RUNX family transcription factor 2): ExTRI2, NTNU Curated; PMID 22807088
- IKZF3 (IKAROS family zinc finger 3): ExTRI2 (2 up, 0 down); PMID 23463102, 18209069
- TERT (telomerase reverse transcriptase): ExTRI2, TRRUST (2 up, 0 down); PMID 19806612
- LINC01194 (long independently transcribed non-coding RNA 1194): ExTRI2 (3 up, 0 down); PMID 33829439
- LINC00467 (long independently transcribed non-coding RNA 467): ExTRI2 (4 up, 0 down); PMID 36214976, 36315336
- EBF1 (EBF transcription factor 1): ExTRI2, Pavlidis2021 (7 up, 1 down); PMID 17101802, 18722139, 18957548, 10524629, 18176567, 25123279
- VPREB1 (V-set pre-B cell surrogate light chain 1): ExTRI2, NTNU Curated (2 up, 0 down); PMID 9079818, 1730258, 27016671, 8780159
- CDKN1A (cyclin dependent kinase inhibitor 1A): ExTRI2, TRRUST (3 up, 0 down); PMID 22105368, 21319196
- ARRDC1 (arrestin domain containing 1): ExTRI2 (2 up, 0 down); PMID 34499929
- FASLG (Fas ligand): ExTRI2; PMID 21319196
- CDH1 (cadherin 1): ExTRI2; PMID 28076843
- TNF (tumor necrosis factor): ExTRI2; PMID 21319196
- BAX (BCL2 associated X, apoptosis regulator): ExTRI2, TRRUST (2 up, 0 down); PMID 22105368
- SPIB (Spi-B transcription factor): ExTRI2; PMID 18209069
- CD274 (CD274 molecule): ExTRI2; PMID 33480087
- GINS1 (GINS complex subunit 1): ExTRI2 (2 up, 0 down); PMID 37221950
- TP53 (tumor protein p53): ExTRI2, TRRUST, TFactS, DoRothEA_A (4 up, 3 down); PMID 22105368, 8521821, 21319196, 35191417, 9808580, 8943844
- IGLL1 (immunoglobulin lambda like polypeptide 1): ExTRI2; PMID 8780159, 9079818
- CD81 (CD81 molecule): ExTRI2 (4 up, 0 down); PMID 34824296
- VEGFA (vascular endothelial growth factor A): ExTRI2; PMID 30416383
- ELP5 (elongator acetyltransferase complex subunit 5): ExTRI2 (2 up, 0 down); PMID 34823564
- NKX6-3 (NK6 homeobox 3): ExTRI2; PMID 30308041
- BLK (BLK proto-oncogene, Src family tyrosine kinase): ExTRI2, TRRUST, Pavlidis2021, DoRothEA_A (6 up, 2 down); PMID 18697940, 9660839, 10455134, 8195169, 17179230, 10553071
- HCK (HCK proto-oncogene, Src family tyrosine kinase): ExTRI2 (3 up, 0 down); PMID 31935288
- GADD45A (growth arrest and DNA damage inducible alpha): ExTRI2; PMID 21319196
- PRKAA1 (protein kinase AMP-activated catalytic subunit alpha 1): ExTRI2; PMID 28192788
- MIR215 (microRNA 215): ExTRI2 (2 up, 0 down); PMID 30194145
- RAG2 (recombination activating 2): ExTRI2, TRRUST, TFactS, GOA, NTNU Curated, Pavlidis2021 (16 up, 0 down); PMID 11094072, 12044781, 12244173, 11074256, 11781241, 10845919, 15094381, 22267219
- HK2 (hexokinase 2): ExTRI2; PMID 36064939
- MTSS1 (MTSS I-BAR domain containing 1): ExTRI2; PMID 22105368
- IKZF1 (IKAROS family zinc finger 1): ExTRI2; PMID 16968900
- AICDA (activation induced cytidine deaminase): ExTRI2, Pavlidis2021 (7 up, 0 down); PMID 22956488, 14581609, 15561888, 18197815, 23820005
- RAG1 (recombination activating 1): ExTRI2; PMID 22267219
- SP7 (Sp7 transcription factor): ExTRI2, NTNU Curated (5 up, 0 down); PMID 22807088
- EGFR (epidermal growth factor receptor): ExTRI2; PMID 9815975
- LCK (LCK proto-oncogene, Src family tyrosine kinase): ExTRI2 (2 up, 0 down); PMID 25595912, 35985167
- RIPK1 (receptor interacting serine/threonine kinase 1): ExTRI2; PMID 27122187
- SYK (spleen associated tyrosine kinase): ExTRI2; PMID 17252022
- TNFAIP3 (TNF alpha induced protein 3): ExTRI2; PMID 36214976
- BGLAP (bone gamma-carboxyglutamate protein): ExTRI2, NTNU Curated (5 up, 0 down); PMID 22807088
- MET (MET proto-oncogene, receptor tyrosine kinase): ExTRI2, TRRUST, GEREDB (3 up, 0 down); PMID 24628993, 19139719, 21043826, 27941564
- IFNA1 (interferon alpha 1): ExTRI2; PMID 34425470
- BLNK (B cell linker): ExTRI2, NTNU Curated, Pavlidis2021 (11 up, 4 down); PMID 12387741, 17252022, 26703467, 27016671, 18172310, 37335685, 21357426, 22267219 and 2 more
- IGHE (immunoglobulin heavy constant epsilon): ExTRI2; PMID 8759736
- MCOLN2 (mucolipin TRP cation channel 2): ExTRI2 (2 up, 0 down); PMID 25445271
- PIM2 (Pim-2 proto-oncogene, serine/threonine kinase): ExTRI2 (2 up, 0 down); PMID 21299464
- ID2 (inhibitor of DNA binding 2): ExTRI2; PMID 27016671
- CCND2 (cyclin D2): ExTRI2; PMID 25595912
- MIR648 (microRNA 648): ExTRI2; PMID 25403488
- ITGAM (integrin subunit alpha M): ExTRI2; PMID 15163413
- PCBP4 (poly(rC) binding protein 4): ExTRI2; PMID 21319196
- DGCR5 (DiGeorge syndrome critical region gene 5): ExTRI2 (2 up, 0 down); PMID 33613108
- BCL6 (BCL6 transcription repressor): ExTRI2; PMID 36099917
- CXCR4 (C-X-C motif chemokine receptor 4): ExTRI2; PMID 18172310
- NDRG2 (NDRG family member 2): ExTRI2; PMID 21928335
- IRF4 (interferon regulatory factor 4): ExTRI2; PMID 23463102
- BCR (BCR activator of RhoGEF and GTPase): ExTRI2; PMID 27016671
- MYCN (MYCN proto-oncogene, bHLH transcription factor): ExTRI2, TRRUST (3 up, 0 down); PMID 9545244, 12406913, 9618759, 9442394, 23167388

Repressed targets (59):
- ACO1 (aconitase 1): ExTRI2; PMID 29490943
- ASNS (asparagine synthetase (glutamine-hydrolyzing)): ExTRI2 (0 up, 2 down); PMID 31807194
- BACH2 (BACH transcriptional regulator 2): ExTRI2, NTNU Curated (2 up, 3 down); PMID 22858985
- BATF (basic leucine zipper ATF-like transcription factor): ExTRI2 (0 up, 2 down); PMID 34425470
- BCL2 (BCL2 apoptosis regulator): ExTRI2, TRRUST, DoRothEA_A (0 up, 3 down); PMID 22105368
- CCL3 (C-C motif chemokine ligand 3): ExTRI2; PMID 16546096
- CCND1 (cyclin D1): ExTRI2, TRRUST (0 up, 2 down); PMID 22105368
- CD38 (CD38 molecule): ExTRI2; PMID 34288263
- CDH5 (cadherin 5): ExTRI2; PMID 32693820
- CSF1R (colony stimulating factor 1 receptor): ExTRI2, NTNU Curated, Pavlidis2021 (0 up, 10 down); PMID 21549805, 16482219, 15483629, 28760770
- CTNNB1 (catenin beta 1): ExTRI2, NTNU Curated; PMID 14706452, 26843424
- CTSB (cathepsin B): ExTRI2 (0 up, 3 down); PMID 31807194, 36395612
- DAXX (death domain associated protein): ExTRI2; PMID 11799127
- DLEU2 (deleted in lymphocytic leukemia 2): ExTRI2, NTNU Curated (0 up, 4 down); PMID 18708755, 23995789
- DMTF1 (cyclin D binding myb like transcription factor 1): ExTRI2; PMID 36323260
- EDN1 (endothelin 1): ExTRI2; PMID 25403488
- EMB (embigin): ExTRI2; PMID 18209069
- ENO1 (enolase 1): ExTRI2; PMID 29490943
- FBXO7 (F-box protein 7): ExTRI2 (1 up, 1 down); PMID 33774278
- FLT3 (fms related receptor tyrosine kinase 3): ExTRI2, NTNU Curated (0 up, 6 down); PMID 16618805, 18172310, 18957548, 22643831
- G6PC3 (glucose-6-phosphatase catalytic subunit 3): ExTRI2; PMID 29490943
- G6PD (glucose-6-phosphate dehydrogenase): ExTRI2; PMID 29551267
- GAP43 (growth associated protein 43): ExTRI2; PMID 36963347
- GAPDH (glyceraldehyde-3-phosphate dehydrogenase): ExTRI2; PMID 29490943
- GRHL1 (grainyhead like transcription factor 1): ExTRI2; PMID 34570823
- GRHL3 (grainyhead like transcription factor 3): ExTRI2; PMID 34570823
- HAVCR2 (hepatitis A virus cellular receptor 2): ExTRI2 (0 up, 2 down); PMID 34425470
- HCRT (hypocretin neuropeptide precursor): ExTRI2; PMID 37126681
- IDH1 (isocitrate dehydrogenase (NADP(+)) 1): ExTRI2; PMID 29490943
- IGHD (immunoglobulin heavy constant delta): ExTRI2 (2 up, 2 down); PMID 15004008, 14993928, 23973221, 21349430, 9130477, 7895521, 9618759, 32612238 and 3 more
- IKBKE (inhibitor of nuclear factor kappa B kinase subunit epsilon): ExTRI2 (0 up, 2 down); PMID 30032344
- IL6 (interleukin 6): ExTRI2; PMID 26073757, 33154497
- JCHAIN (joining chain of multimeric IgA and IgM): ExTRI2 (2 up, 4 down); PMID 10336503, 14600275, 9808580, 19467243
- KIT (KIT proto-oncogene, receptor tyrosine kinase): ExTRI2; PMID 16482516
- LEF1 (lymphoid enhancer binding factor 1): ExTRI2, TRRUST, NTNU Curated (4 up, 1 down); PMID 9545244, 37335685
- LGMN (legumain): ExTRI2 (0 up, 2 down); PMID 31807194
- LRIG1 (leucine rich repeats and immunoglobulin like domains 1): ExTRI2; PMID 32693820
- LTB (lymphotoxin beta): ExTRI2; PMID 33397394
- MCL1 (MCL1 apoptosis regulator, BCL2 family member): ExTRI2; PMID 20882442
- MIR135B (microRNA 135b): ExTRI2; PMID 28070224
- MMP1 (matrix metallopeptidase 1): ExTRI2, TRRUST (0 up, 2 down); PMID 22105368
- MMP9 (matrix metallopeptidase 9): ExTRI2; PMID 36395612
- MYC (MYC proto-oncogene, bHLH transcription factor): ExTRI2 (1 up, 3 down); PMID 33619557, 25595912, 29490943, 22546857
- NOTCH1 (notch receptor 1): ExTRI2, GEREDB (0 up, 3 down); PMID 12479824
- NR4A1 (nuclear receptor subfamily 4 group A member 1): ExTRI2 (0 up, 2 down); PMID 34425470
- PDCD1 (programmed cell death 1): ExTRI2; PMID 9545244
- PGK1 (phosphoglycerate kinase 1): ExTRI2; PMID 29490943
- PML (PML nuclear body scaffold): ExTRI2; PMID 21217775
- PRDM1 (PR/SET domain 1): ExTRI2, HTRI, TRRUST, SIGNOR, DoRothEA_A (0 up, 22 down); PMID 17682124, 22593617, 9120274, 29713018, 33672551, 27181361, 12524387, 20123757 and 3 more
- PSMB5 (proteasome 20S subunit beta 5): ExTRI2 (1 up, 1 down); PMID 11134340, 11779502, 37335685
- PTGS2 (prostaglandin-endoperoxide synthase 2): ExTRI2 (2 up, 2 down); PMID 29964012
- PTK2 (protein tyrosine kinase 2): ExTRI2 (0 up, 2 down); PMID 28070224, 21707507
- PTPRC (protein tyrosine phosphatase receptor type C): ExTRI2; PMID 18172310
- SDC1 (syndecan 1): ExTRI2, GEREDB (0 up, 3 down); PMID 9120274, 19668193
- SLC9A8 (solute carrier family 9 member A8): ExTRI2 (0 up, 3 down); PMID 20671194
- SLTM (SAFB like transcription modulator): ExTRI2; PMID 22105368
- SPI1 (Spi-1 proto-oncogene): ExTRI2, GEREDB (0 up, 2 down); PMID 10688639, 11179673
- WAPL (WAPL cohesin release factor): ExTRI2 (0 up, 4 down); PMID 32612238, 37085514
- XBP1 (X-box binding protein 1): ExTRI2, HTRI, TRRUST, GEREDB, DoRothEA_A (1 up, 6 down); PMID 8627152, 12524387, 17257674, 20483239, 14600275, 12052884, 12953803

Targets with no sign in the literature, given a positive sign by the database's default rules (50):
- AIF1 (allograft inflammatory factor 1): ExTRI2; PMID 29134420
- ALDH1A1 (aldehyde dehydrogenase 1 family member A1): ExTRI2; PMID 18957548
- APBA2 (amyloid beta precursor protein binding family A member 2): ExTRI2; PMID 22222501
- ATG5 (autophagy related 5): ExTRI2; PMID 34499929
- ATP9A (ATPase phospholipid transporting 9A): ExTRI2; PMID 18957548
- B3GNT2 (UDP-GlcNAc:betaGal beta-1,3-N-acetylglucosaminyltransferase 2): ExTRI2; PMID 33617351
- BRD1 (bromodomain containing 1): ExTRI2; PMID 19020546
- CCL2 (C-C motif chemokine ligand 2): ExTRI2; PMID 34872475
- CCL4 (C-C motif chemokine ligand 4): ExTRI2; PMID 34872475
- CNR2 (cannabinoid receptor 2): ExTRI2; PMID 28192788
- COL5A2 (collagen type V alpha 2 chain): ExTRI2; PMID 23167388
- CR1 (complement C3b/C4b receptor 1 (Knops blood group)): GEREDB; PMID 15067064
- CR2 (complement C3d receptor 2): ExTRI2, Pavlidis2021; PMID 17513763
- CXCL10 (C-X-C motif chemokine ligand 10): ExTRI2; PMID 34872475
- CXCL9 (C-X-C motif chemokine ligand 9): ExTRI2; PMID 34872475
- DACH1 (dachshund family transcription factor 1): ExTRI2; PMID 19020546
- DAO (D-amino acid oxidase): ExTRI2; PMID 25500505
- DNMT1 (DNA methyltransferase 1): ExTRI2; PMID 37403081
- ELN (elastin): ExTRI2; PMID 30257940
- EPB41L5 (erythrocyte membrane protein band 4.1 like 5): ExTRI2; PMID 27487132
- ETV6 (ETS variant transcription factor 6): ExTRI2; PMID 17897302
- FDPS (farnesyl diphosphate synthase): ExTRI2, Pavlidis2021; PMID 19056481
- FOXP1 (forkhead box P1): ExTRI2; PMID 17897302
- GLA (galactosidase alpha): ExTRI2; PMID 11369700
- GOLPH3 (golgi phosphoprotein 3): ExTRI2; PMID 33829439
- GPR143 (G protein-coupled receptor 143): ExTRI2; PMID 27829444
- HCLS1 (hematopoietic cell-specific Lyn substrate 1): ExTRI2; PMID 16709844
- HIPK1 (homeodomain interacting protein kinase 1): ExTRI2; PMID 19020546
- HLA-C (major histocompatibility complex, class I, C): ExTRI2; PMID 2116362
- ICAM1 (intercellular adhesion molecule 1): ExTRI2; PMID 34522247
- JAK2 (Janus kinase 2): ExTRI2; PMID 19020546
- KLF13 (KLF transcription factor 13): ExTRI2; PMID 25565391
- KPNA2 (karyopherin subunit alpha 2): ExTRI2; PMID 10748034
- MLPH (melanophilin): ExTRI2; PMID 27829444
- NOD1 (nucleotide binding oligomerization domain containing 1): ExTRI2; PMID 27122187
- NR3C1 (nuclear receptor subfamily 3 group C member 1): ExTRI2; PMID 28192788
- PAX2 (paired box 2): GEREDB; PMID 10934015
- PDGFRB (platelet derived growth factor receptor beta): ExTRI2; PMID 31533538
- PEAR1 (platelet endothelial aggregation receptor 1): ExTRI2; PMID 35390065
- POU5F1 (POU class 5 homeobox 1): ExTRI2; PMID 29713018
- PRKCE (protein kinase C epsilon): TRRUST; PMID 9190940
- RB1 (RB transcriptional corepressor 1): TRRUST, TFactS; PMID 10197586
- RIPK2 (receptor interacting serine/threonine kinase 2): ExTRI2; PMID 27122187
- SPARC (secreted protein acidic and cysteine rich): ExTRI2; PMID 23841264
- TNFRSF1A (TNF receptor superfamily member 1A): ExTRI2; PMID 27122187
- TXNIP (thioredoxin interacting protein): ExTRI2; PMID 28192788
- WAS (WASP actin nucleation promoting factor): ExTRI2; PMID 38146020
- ZEB1 (zinc finger E-box binding homeobox 1): ExTRI2; PMID 37403081
- ZFP36L2 (ZFP36 like 2 zinc finger CCCH-type): ExTRI2; PMID 25565391
- ZNRF1 (zinc and ring finger 1): ExTRI2; PMID 23529845
